1-hexadecanoyl-2-(5Z,8Z,11Z,14Z-eicosatetraenoyl)-sn-glycero-3-phosphoethanolamine + N-(acetyl)-sphing-4-enine = 2-(5Z,8Z,11Z,14Z)-eicosatetraenoyl-sn-glycero-3-phosphoethanolamine + 1-hexadecanoyl-N-(acetyl)-sphing-4-enine
Rhea reaction RHEA:38843

Left side:
- 1-hexadecanoyl-2-(5Z,8Z,11Z,14Z-eicosatetraenoyl)-sn-glycero-3-phosphoethanolamine [1-hexadecanoyl-2-(5Z,8Z,11Z,14Z-icosatetraenoyl)-sn-glycero-3-phosphoethanolamine zwitterion]: CHEBI:73009; formula C41H74NO8P, charge 0; SMILES CCCCC/C=C\C/C=C\C/C=C\C/C=C\CCCC(=O)O[C@H](COC(=O)CCCCCCCCCCCCCCC)COP(=O)([O-])OCC[NH3+]
- N-(acetyl)-sphing-4-enine [N-acetylsphingosine]: CHEBI:46979; formula C20H39NO3, charge 0; SMILES CCCCCCCCCCCCC/C=C/[C@@H](O)[C@H](CO)NC(C)=O
Right side:
- 2-(5Z,8Z,11Z,14Z)-eicosatetraenoyl-sn-glycero-3-phosphoethanolamine [2-arachidonoyl-sn-glycero-3-phosphoethanolamine zwitterion]: CHEBI:76091; formula C25H44NO7P, charge 0; SMILES CCCCC/C=C\C/C=C\C/C=C\C/C=C\CCCC(=O)O[C@H](CO)COP(=O)([O-])OCC[NH3+]
- 1-hexadecanoyl-N-(acetyl)-sphing-4-enine [1-O-palmitoyl-N-acetylsphingosine]: CHEBI:76077; formula C36H69NO4, charge 0; SMILES CCCCCCCCCCCCC/C=C/[C@@H](O)[C@H](COC(=O)CCCCCCCCCCCCCCC)NC(C)=O
Reaction SMILES (left to right): CCCCC/C=C\C/C=C\C/C=C\C/C=C\CCCC(=O)O[C@H](COC(=O)CCCCCCCCCCCCCCC)COP(=O)([O-])OCC[NH3+].CCCCCCCCCCCCC/C=C/[C@@H](O)[C@H](CO)NC(C)=O>>CCCCC/C=C\C/C=C\C/C=C\C/C=C\CCCC(=O)O[C@H](CO)COP(=O)([O-])OCC[NH3+].CCCCCCCCCCCCC/C=C/[C@@H](O)[C@H](COC(=O)CCCCCCCCCCCCCCC)NC(C)=O
Status: approved, chemically balanced.
Specific form of: N-(acetyl)-sphing-4-enine + a 1,2-diacyl-sn-glycero-3-phosphoethanolamine = 1-O-acyl-N-(acetyl)-sphing-4-enine + a 2-acyl-sn-glycero-3-phosphoethanolamine (RHEA:44536)

Enzymes curated in Swiss-Prot (5 proteins, 5 organisms):
- Mus musculus (Mouse): Pla2g15, Lysosomal phospholipase A and acyltransferase (Q8VEB4; physiological direction left-to-right; experimental; PMID:16837646)
- Bos taurus (Bovine): PLA2G15, Lysosomal phospholipase A and acyltransferase (Q8WMP9; physiological direction left-to-right; by similarity)
- Canis lupus familiaris (Dog) (Canis familiaris): PLA2G15, Lysosomal phospholipase A and acyltransferase (Q6XPZ3; physiological direction left-to-right; by similarity)
- Homo sapiens (Human): PLA2G15, Lysosomal phospholipase A and acyltransferase (Q8NCC3; physiological direction left-to-right; by similarity)
- Rattus norvegicus (Rat): Pla2g15, Lysosomal phospholipase A and acyltransferase (Q675A5; physiological direction left-to-right; by similarity)

Literature: PMID:16837646
